Smarca4: innate immunity interactions
Curated in InnateDB. Organism: Mus musculus.

- Ciita interacts with Smarca4 (physical association; Ciita dna). chromatin immunoprecipitation assays, macrophage, ascites, PMID 18601229
- Complex of 4 interactors (physical association). anti tag coimmunoprecipitation, stem cell, PMID 18809673
- Eed interacts with Smarca4 (physical association). coimmunoprecipitation, stem cell, embryo, PMID 24457600; affinity chromatography technology, PMID 24457600
- Smarca4 interacts with Alpl (physical association; Alpl dna). chromatin immunoprecipitation assay, fibroblast, embryonic fibroblast cell line, PMID 22270475
- Smarca4 interacts with Dlk1 (physical association; Dlk1 dna). chromatin immunoprecipitation assay, fibroblast, embryonic fibroblast cell line, PMID 25681392
- Smarca4 physically interacts with Cebpg (physical interaction). chromatin immunoprecipitation assays, epithelial cell, mammary epithelium, PMID 17471507